Pathway figure: Hedgehog signaling in prostate epithelial-mesenchymal growth regulation
Paper: Hedgehog signaling in prostate epithelial-mesenchymal growth regulation. Yu-Ching Peng, et al. Dev Biol. ;400(1):94-104. PMC4361250, F4
Text mining of the figure suggests these Homo sapiens genes: SUFU, GLI2, GLI3, SMO, PTCH1

Caption: (A) In the absence of HH, PTCH1 prevents SMO from translocating to the cilia. GLI2/3 are associated with SUFU, which promotes GLI2/3 phosphorylation. GLI2/3 are proteolytically processed, which leads to the conversion of GLI3, and to a lesser extent GLI2 into transcriptional repressors. (B) In the presence of HH, SMO translocates to the cilia, which promotes the dissociation of the SUFU-GLI2/3 complex. The proteolysis of GLI2/3 is inhibited, which promotes the formation of GLI2, and to a lesser extent GLI3 activators.
